Assays Used for Discovering Small Molecule Inhibitors of YAP Activity in Cancers
Assays Used for Discovering Small Molecule Inhibitors of YAP Activity in Cancers. Subhajit Maity, et al. Cancers (Basel). 2022 Feb;14(4):1029. PMC8869775, F1

(A) Simplified schematic of the Hippo signaling pathway. MST1/2 phosphorylates LATS1/2, which in turn phosphorylates YAP/TAZ. Phosphorylated TAP/TAZ is retained in the cytoplasm by the 14-3-3 proteins. (B) Structure of TEAD (green) and YAP (blue) showing the 3 interfaces of interaction and the central hydrophobic pocket in grey.

Automatic matches of the figure's words to Homo sapiens gene names (unchecked): SAV1, MST1, MOB1B, MOB1A, LATS1, LATS2
